Compound: UDP-3-O-[(3R)-3-hydroxyacyl]-alpha-D-glucosamine
KEGG compound C22409

Properties:
- Formula: C18H28N3O18P2R

Reactions:
- (3R)-3-Hydroxyacyl-[acyl-carrier protein] + UDP-3-O-[(3R)-3-hydroxyacyl]-alpha-D-glucosamine <=> UDP-2-N,3-O-bis[(3R)-3-hydroxyacyl]-alpha-D-glucosamine + Acyl-carrier protein (R12803, EC 2.3.1.191)
- UDP-3-O-[(3R)-3-hydroxyacyl]-N-acetyl-alpha-D-glucosamine + H2O <=> UDP-3-O-[(3R)-3-hydroxyacyl]-alpha-D-glucosamine + Acetate (R12926, EC 3.5.1.108)

Classification:
- Lipids > SL  Saccharolipids > SL01 Acylaminosugars > SL0101 Monoacylaminosugars

Comment:
- Generic compound in reaction hierarchy
